MNXR163095: Metabolism (Formation/Degradation) of TrpThrGlu

Reaction: L-threonine + L-glutamate + L-tryptophan = Tryptophanyl-Threonyl-Glutamate + 2 H2O
Mass and charge balanced.
Compounds:
- L-threonine (MNXM142; chebi:57926), C4H9NO3, charge 0, SMILES C[C@@H](O)[C@H]([NH3+])C(=O)[O-]
- L-glutamate (MNXM741173; chebi:29985), C5H8NO4, charge -1, SMILES [NH3+][C@@H](CCC(=O)[O-])C(=O)[O-]
- L-tryptophan (MNXM741553; chebi:57912), C11H12N2O2, charge 0, SMILES [NH3+][C@@H](CC1=CNC2=C1C=CC=C2)C(=O)[O-]
- Tryptophanyl-Threonyl-Glutamate (MNXM744949; biggM:trpthrglu), C20H25N4O7, charge -1, SMILES C[C@@H](O)[C@H](NC(=O)[C@H](N)CC1=CNC2=C1C=CC=C2)C(=O)N[C@H](CCC(=O)[O-])C(=O)O
- H2O (WATER; mnx:WATER), H2O, charge 0, SMILES [H]O[H]

The same reaction in each source database:
- BiGG TRPTHRGLUr (Metabolism (Formation/Degradation) of TrpThrGlu): L-Glutamate + L-Threonine + L-Tryptophan = 2 H2O H2O + Tryptophanyl-Threonyl-Glutamate
- VMH TRPTHRGLUr: 2 Water + Tryptophanyl-Threonyl-Glutamate => L-glutamate + L-threonine + L-tryptophan
